Pathway figure: APP metabolism in Alzheimer’s disease (AD)
Paper: The 5-lipoxygenase pathway: oxidative and inflammatory contributions to the Alzheimer’s disease phenotype. Yash B. Joshi, et al. Front Cell Neurosci. 2014;8:436. PMC4294160, F1

Caption: APP metabolism in Alzheimer’s disease (AD). Amyloid β precursor protein (APP) is synthesized in the endoplasmic reticulum and transported to the cell surface through endosomes via the trans-Golgi network. At the cell membrane, APP may undergo either non-amyloidogenic processing or pro-amyloidogenic processing. If APP undergoes non-amyloidogenic processing, it is first cleaved by the α-secretase, and then the γ-secretase to produce p3 peptide, which does not form amyloid deposits. If APP is cleaved by β-, and then γ-secretase (composed of nicastrin, presenilin 1 [PS1], anterior pharynx defective-1 protein [APH-1], and presenilin enhancer 2 [PEN2]), then Aβ peptides are produced. Amyloid-β peptides form oligomers, and then fibrils, which become insoluble, and eventually deposit into Aβ plaques. While initially it was thought that Aβ plaques were the causal pathology in AD, soluble low-n oligomers are currently thought to play the initiating role in synaptic dysfunction and neuronal cell death.
